Caption: Examples of phosphonate natural products. (A) Chemical structures of fosfomycin, fosmidomycin, FR900098, rhizocticin A, and phosphinothricin. (B) Proposed biosynthetic pathway of dehydrophos (). Biosynthetic steps that have been confirmed either genetically or biochemically are represented in solid arrows and proposed steps are shown in dashed arrows.
Paper: Characterization and structure of DhpI, a phosphonate O-methyltransferase involved in dehydrophos biosynthesis. Jin-Hee Lee, et al. Proc Natl Acad Sci U S A. 2010 Oct 12;107(41):17557-17562. PMC2955109, F1
Pathway figure: Examples of phosphonate natural products
